# Anoctamin-4 (gene ANO4, UniProt Q32M45, HMDBP07442, locus 12q23.1); also called Transmembrane protein 16D

Organism: Homo sapiens
Location: Membrane; Multi-pass membrane protein (Potential)
General function: Involved in chloride channel activity
Specific function: May act as a calcium-activated chloride channel
Domains: DUF590 (PF04547)

## Associated metabolites
Calcium; Chloride ion

## References
PMID 14702039, PMID 15489334, PMID 18724360, PMID 12739008